DP1 regulates the Wnt pathway both negatively and positively
Polyvalent DP1 keeps the Wnt pathway neat and tidy. François Fagotto. EMBO J. 2012 Aug 15;31(16):3377-3379. PMC3419933, F1

(A) DP1 regulates the Wnt pathway both negatively and positively. Under conditions of low Wnt signalling, cytoplasmic DP1 prevents Dvl to bind Axin and thus keeps the β-catenin degradation complex maximally active. When Wnt signalling is high, DP1 shuttles by an yet undefined mechanism into the nucleus, where it sequesters the kinase NLK away from TCF, thus preventing TCF phosphorylation and inactivation. This ensures efficient DNA binding and transcriptional activity of the β-catenin–TCF complex. (B) DP1 dual activity refines patterning of the neuroderm during early Xenopus development: a coarse gradient is established by Wnt factors produced in the posterior part of the embryo, counteracted in the anterior region by secreted Wnt inhibitors. Cytoplasmic DP1 further represses the weak Wnt-β-catenin activity in the front of the future nervous system. In the trunk/posterior region, DP1, which has accumulated in the nucleus under the influence of high Wnt signalling, boosts β-catenin accumulation and β-catenin–TCF transcriptional activity. This results in stabilization of the extreme conditions, as well as a steeper effective gradient of activity in the median region and thus a sharpening of the pattern.
